MNXR182098: phosphatidylserine decarboxylase

Reaction: CO2 (MNXM13) + 1-octadecanoyl-2-(9Z-octadecenoyl)-sn-glycero-3-phosphoethanolamine (MNXM32527) = H(+) (MNXM1) + 1-octadecanoyl-2-(9Z-octadecenoyl)-sn-glycero-3-phospho-L-serine (MNXM32529)
Mass and charge balanced.
Compounds:
- CO2 (MNXM13; chebi:16526), CO2, charge 0, SMILES O=C=O
- 1-octadecanoyl-2-(9Z-octadecenoyl)-sn-glycero-3-phosphoethanolamine (MNXM32527; chebi:75038), C41H80NO8P, charge 0, SMILES CCCCCCCC/C=C\CCCCCCCC(=O)O[C@H](COC(=O)CCCCCCCCCCCCCCCCC)COP(=O)([O-])OCC[NH3+]
- H(+) (MNXM1; mnx:PROTON), H, charge 1, SMILES [H+]
- 1-octadecanoyl-2-(9Z-octadecenoyl)-sn-glycero-3-phospho-L-serine (MNXM32529; chebi:78260), C42H79NO10P, charge -1, SMILES CCCCCCCC/C=C\CCCCCCCC(=O)O[C@H](COC(=O)CCCCCCCCCCCCCCCCC)COP(=O)([O-])OC[C@H]([NH3+])C(=O)[O-]
EC numbers: 4.1.1.65 (phosphatidylserine decarboxylase)

The same reaction in each source database:
- ModelSEED rxn36964 (phosphatidylserine decarboxylase; PHOSPHASERDECARB-RXN.c.metaexp.CPD-8289_CPD-8336; PS decarboxylase; phosphatidyl-L-serine carboxy-lyase; phosphatidyl-L-serine carboxy-lyase (phosphatidylethanolamine-forming)): H+ + 1-18:0-2-18:1-phosphatidylserine = CO2 + 1-18:0-2-18:1-phosphatidylethanolamine
- ModelSEED rxn36987 (phosphatidylserine decarboxylase; PHOSPHASERDECARB-RXN.m.metaexp.CPD-8289_CPD-8336; PS decarboxylase; phosphatidyl-L-serine carboxy-lyase; phosphatidyl-L-serine carboxy-lyase (phosphatidylethanolamine-forming)): H+ + 1-18:0-2-18:1-phosphatidylserine = CO2 + 1-18:0-2-18:1-phosphatidylethanolamine
